nicotinate-nucleotide adenylyltransferase
Rhea reaction RHEA:22860 (part 2 of 2)

- Laribacter hongkongensis (strain HLHK9): nadD, Probable nicotinate-nucleotide adenylyltransferase (C1DA26; by sequence model)
- Legionella pneumophila (strain Corby): nadD, Probable nicotinate-nucleotide adenylyltransferase (A5IBI8; by sequence model)
- Legionella pneumophila (strain Lens): nadD, Probable nicotinate-nucleotide adenylyltransferase (Q5WX01; by sequence model)
- Legionella pneumophila (strain Paris): nadD, Probable nicotinate-nucleotide adenylyltransferase (Q5X5M1; by sequence model)
- Legionella pneumophila subsp. pneumophila (strain Philadelphia 1 / ATCC 33152 / DSM 7513): nadD, Probable nicotinate-nucleotide adenylyltransferase (Q5ZVU5; by sequence model)
- Leifsonia xyli subsp. xyli (strain CTCB07): nadD, Probable nicotinate-nucleotide adenylyltransferase (Q6AFX7; by sequence model)
- Leptospira borgpetersenii serovar Hardjo-bovis (strain JB197): nadD, Probable nicotinate-nucleotide adenylyltransferase (Q04Q93; by sequence model)
- Leptospira borgpetersenii serovar Hardjo-bovis (strain L550): nadD, Probable nicotinate-nucleotide adenylyltransferase (Q054P9; by sequence model)
- Leptospira interrogans serogroup Icterohaemorrhagiae serovar Lai (strain 56601): nadD, Probable nicotinate-nucleotide adenylyltransferase (Q8F7T9; by sequence model)
- Leptospira interrogans serogroup Icterohaemorrhagiae serovar copenhageni (strain Fiocruz L1-130): nadD, Probable nicotinate-nucleotide adenylyltransferase (Q72NR0; by sequence model)
- Listeria innocua serovar 6a (strain ATCC BAA-680 / CLIP 11262): nadD, Probable nicotinate-nucleotide adenylyltransferase (Q92BM5; by sequence model)
- Listeria monocytogenes serotype 4a (strain HCC23): nadD, Probable nicotinate-nucleotide adenylyltransferase (B8DE23; by sequence model)
- Listeria monocytogenes serotype 4b (strain CLIP80459): nadD, Probable nicotinate-nucleotide adenylyltransferase (C1KVD5; by sequence model)
- Listeria monocytogenes serotype 4b (strain F2365): nadD, Probable nicotinate-nucleotide adenylyltransferase (Q71ZI2; by sequence model)
- Listeria monocytogenes serovar 1/2a (strain ATCC BAA-679 / EGD-e): nadD, Probable nicotinate-nucleotide adenylyltransferase (Q8Y735; by sequence model)
- Listeria welshimeri serovar 6b (strain ATCC 35897 / DSM 20650 / CCUG 15529 / CIP 8149 / NCTC 11857 / SLCC 5334 / V8): nadD, Probable nicotinate-nucleotide adenylyltransferase (A0AIT7; by sequence model)
- Maridesulfovibrio salexigens (strain ATCC 14822 / DSM 2638 / NCIMB 8403 / VKM B-1763) (Desulfovibrio salexigens): nadD, Probable nicotinate-nucleotide adenylyltransferase (C6BSC2; by sequence model)
- Marinobacter nauticus (strain ATCC 700491 / DSM 11845 / VT8) (Marinobacter aquaeolei): nadD, Probable nicotinate-nucleotide adenylyltransferase (A1U3C2; by sequence model)
- Marinomonas sp. (strain MWYL1): nadD, Probable nicotinate-nucleotide adenylyltransferase (A6VZ84; by sequence model)
- Mesorhizobium japonicum (strain LMG 29417 / CECT 9101 / MAFF 303099) (Mesorhizobium loti (strain MAFF 303099)): nadD, Probable nicotinate-nucleotide adenylyltransferase (Q98EZ6; by sequence model)
- Methylacidiphilum infernorum (isolate V4) (Methylokorus infernorum (strain V4)): nadD, Probable nicotinate-nucleotide adenylyltransferase (B3DVR2; by sequence model)
- Methylibium petroleiphilum (strain ATCC BAA-1232 / LMG 22953 / PM1): nadD, Probable nicotinate-nucleotide adenylyltransferase (A2SFG3; by sequence model)
- Methylococcus capsulatus (strain ATCC 33009 / NCIMB 11132 / Bath): nadD, Probable nicotinate-nucleotide adenylyltransferase (Q606Y2; by sequence model)
- Methylorubrum extorquens (strain CM4 / NCIMB 13688) (Methylobacterium extorquens): nadD, Probable nicotinate-nucleotide adenylyltransferase (B7KS48; by sequence model)
- Methylorubrum extorquens (strain PA1) (Methylobacterium extorquens): nadD, Probable nicotinate-nucleotide adenylyltransferase (A9W6Q3; by sequence model)
- Moorella thermoacetica (strain ATCC 39073 / JCM 9320): nadD, Probable nicotinate-nucleotide adenylyltransferase (Q2RKZ5; by sequence model)
- Mus musculus (Mouse): Nmnat2, Nicotinamide/nicotinic acid mononucleotide adenylyltransferase 2 (Q8BNJ3; physiological direction left-to-right and right-to-left; by similarity); Nmnat3, Nicotinamide/nicotinic acid mononucleotide adenylyltransferase 3 (Q99JR6; physiological direction left-to-right and right-to-left; by similarity); Nmnat1, Nicotinamide/nicotinic acid mononucleotide adenylyltransferase 1 (Q9EPA7; physiological direction left-to-right and right-to-left; by similarity)
- Mycobacterium avium (strain 104): nadD, Probable nicotinate-nucleotide adenylyltransferase (A0QDI7; by sequence model)
- Mycobacterium bovis (strain ATCC BAA-935 / AF2122/97): nadD, Probable nicotinate-nucleotide adenylyltransferase (Q7TYM1; by sequence model)
- Mycobacterium bovis (strain BCG / Pasteur 1173P2): nadD, Probable nicotinate-nucleotide adenylyltransferase (A1KLB3; by sequence model)
- Mycobacterium leprae (strain TN): nadD, Probable nicotinate-nucleotide adenylyltransferase (Q9CBZ8)
- Mycobacterium marinum (strain ATCC BAA-535 / M): nadD, Probable nicotinate-nucleotide adenylyltransferase (B2HME5; by sequence model)
- Mycobacterium sp. (strain JLS): nadD, Probable nicotinate-nucleotide adenylyltransferase (A3Q2D5; by sequence model)
- Mycobacterium sp. (strain KMS): nadD, Probable nicotinate-nucleotide adenylyltransferase (A1UIY9; by sequence model)
- Mycobacterium sp. (strain MCS): nadD, Probable nicotinate-nucleotide adenylyltransferase (Q1B647; by sequence model)
- Mycobacterium tuberculosis (strain ATCC 25177 / H37Ra): nadD, Probable nicotinate-nucleotide adenylyltransferase (A5U5B6; by sequence model)
- Mycobacterium tuberculosis (strain ATCC 25618 / H37Rv): nadD, Probable nicotinate-nucleotide adenylyltransferase (P9WJJ5; by sequence model)
- Mycobacterium tuberculosis (strain CDC 1551 / Oshkosh): nadD, Probable nicotinate-nucleotide adenylyltransferase (P9WJJ4; by sequence model)
- Mycolicibacterium gilvum (strain PYR-GCK) (Mycobacterium gilvum (strain PYR-GCK)): nadD, Probable nicotinate-nucleotide adenylyltransferase (A4T2H9; by sequence model)
- Mycolicibacterium paratuberculosis (strain ATCC BAA-968 / K-10) (Mycobacterium paratuberculosis): nadD, Probable nicotinate-nucleotide adenylyltransferase (Q73XR5; by sequence model)
- Mycolicibacterium smegmatis (strain ATCC 700084 / mc(2)155) (Mycobacterium smegmatis): nadD, Probable nicotinate-nucleotide adenylyltransferase (A0R112; by sequence model)
- Mycolicibacterium vanbaalenii (strain DSM 7251 / JCM 13017 / BCRC 16820 / KCTC 9966 / NRRL B-24157 / PYR-1) (Mycobacterium vanbaalenii): nadD, Probable nicotinate-nucleotide adenylyltransferase (A1TC03; by sequence model)
- Mycoplasmoides genitalium (strain ATCC 33530 / DSM 19775 / NCTC 10195 / G37) (Mycoplasma genitalium): MG240, Probable nicotinate-nucleotide adenylyltransferase/Ap4A hydrolase (P47482; by similarity)
- Mycoplasmoides pneumoniae (strain ATCC 29342 / M129 / Subtype 1) (Mycoplasma pneumoniae): MPN_336, Probable nicotinate-nucleotide adenylyltransferase/Ap4A hydrolase (P75442; by similarity)
- Myxococcus xanthus (strain DK1622): nadD, Probable nicotinate-nucleotide adenylyltransferase (Q1D4R3; by sequence model)
- Neisseria gonorrhoeae (strain ATCC 700825 / FA 1090): nadD, Probable nicotinate-nucleotide adenylyltransferase (Q5F556; by sequence model)
- Neisseria gonorrhoeae (strain NCCP11945): nadD, Probable nicotinate-nucleotide adenylyltransferase (B4RR84; by sequence model)
- Neisseria meningitidis serogroup A / serotype 4A (strain DSM 15465 / Z2491): nadD, Probable nicotinate-nucleotide adenylyltransferase (P57089)
- Neisseria meningitidis serogroup B (strain ATCC BAA-335 / MC58): nadD, Probable nicotinate-nucleotide adenylyltransferase (P57090)
- Neisseria meningitidis serogroup C (strain 053442): nadD, Probable nicotinate-nucleotide adenylyltransferase (A9M0D0; by sequence model)
- Neisseria meningitidis serogroup C / serotype 2a (strain ATCC 700532 / DSM 15464 / FAM18): nadD, Probable nicotinate-nucleotide adenylyltransferase (A1KWA2; by sequence model)
- Nitratiruptor sp. (strain SB155-2): nadD, Probable nicotinate-nucleotide adenylyltransferase (A6Q541; by sequence model)
- Nocardioides sp. (strain ATCC BAA-499 / JS614): nadD, Probable nicotinate-nucleotide adenylyltransferase (A1SHP7; by sequence model)
- Nostoc sp. (strain PCC 7120 / SAG 25.82 / UTEX 2576): nadD, Probable nicotinate-nucleotide adenylyltransferase (Q8YM77; by sequence model)
- Oceanobacillus iheyensis (strain DSM 14371 / CIP 107618 / JCM 11309 / KCTC 3954 / HTE831): nadD, Probable nicotinate-nucleotide adenylyltransferase (Q8EPV1; by sequence model)
- Opitutus terrae (strain DSM 11246 / JCM 15787 / PB90-1): nadD, Probable nicotinate-nucleotide adenylyltransferase (B1ZVV8; by sequence model)
- Oryza sativa subsp. japonica (Rice): Os02g0814900, Nicotinamide/nicotinic acid mononucleotide adenylyltransferase (Q0DWH7; by similarity)
- Paenarthrobacter aurescens (strain TC1): nadD, Probable nicotinate-nucleotide adenylyltransferase (A1R783; by sequence model)
- Parabacteroides distasonis (strain ATCC 8503 / DSM 20701 / CIP 104284 / JCM 5825 / NCTC 11152): nadD, Probable nicotinate-nucleotide adenylyltransferase (A6L8D1; by sequence model)
- Parvibaculum lavamentivorans (strain DS-1 / DSM 13023 / NCIMB 13966): nadD, Probable nicotinate-nucleotide adenylyltransferase (A7HT64; by sequence model)
- Pectobacterium atrosepticum (strain SCRI 1043 / ATCC BAA-672) (Erwinia carotovora subsp. atroseptica): nadD, Probable nicotinate-nucleotide adenylyltransferase (Q6D7L9; by sequence model)
- Pelagibacter ubique (strain HTCC1062): nadD, Probable nicotinate-nucleotide adenylyltransferase (Q4FP43; by sequence model)
- Pelobacter propionicus (strain DSM 2379 / NBRC 103807 / OttBd1): nadD, Probable nicotinate-nucleotide adenylyltransferase (A1AV35; by sequence model)
- Pelodictyon phaeoclathratiforme (strain DSM 5477 / BU-1): nadD, Probable nicotinate-nucleotide adenylyltransferase (B4SH35; by sequence model)
- Petrotoga mobilis (strain DSM 10674 / SJ95): nadD, Probable nicotinate-nucleotide adenylyltransferase (A9BK06; by sequence model)
- Phocaeicola vulgatus (strain ATCC 8482 / DSM 1447 / JCM 5826 / CCUG 4940 / NBRC 14291 / NCTC 11154) (Bacteroides vulgatus): nadD, Probable nicotinate-nucleotide adenylyltransferase (A6L0W0; by sequence model)
- Pongo abelii (Sumatran orangutan) (Pongo pygmaeus abelii): NMNAT2, Nicotinamide/nicotinic acid mononucleotide adenylyltransferase 2 (Q5RBL5; physiological direction left-to-right and right-to-left; by similarity)
- Porphyromonas gingivalis (strain ATCC 33277 / DSM 20709 / CIP 103683 / JCM 12257 / NCTC 11834 / 2561): nadD, Probable nicotinate-nucleotide adenylyltransferase (B2RMD0; by sequence model)
- Porphyromonas gingivalis (strain ATCC BAA-308 / W83): nadD, Probable nicotinate-nucleotide adenylyltransferase (Q7MXU9; by sequence model)
- Prosthecochloris aestuarii (strain DSM 271 / SK 413): nadD, Probable nicotinate-nucleotide adenylyltransferase (B4S6D9; by sequence model)
- Pseudoalteromonas atlantica (strain T6c / ATCC BAA-1087): nadD, Probable nicotinate-nucleotide adenylyltransferase (Q15VK3; by sequence model)
- Pseudomonas aeruginosa (strain ATCC 15692 / DSM 22644 / CIP 104116 / JCM 14847 / LMG 12228 / 1C / PRS 101 / PAO1): nadD, Probable nicotinate-nucleotide adenylyltransferase (Q9HX21)
- Pseudomonas aeruginosa (strain LESB58): nadD, Probable nicotinate-nucleotide adenylyltransferase (B7V8A6; by sequence model)
- Pseudomonas aeruginosa (strain UCBPP-PA14): nadD, Probable nicotinate-nucleotide adenylyltransferase (Q02SH3; by sequence model)
- Pseudomonas entomophila (strain DSM 28517 / CCUG 61470 / CECT 7985 / L48): nadD, Probable nicotinate-nucleotide adenylyltransferase (Q1I4F1; by sequence model)
- Pseudomonas fluorescens (strain ATCC BAA-477 / NRRL B-23932 / Pf-5): nadD, Probable nicotinate-nucleotide adenylyltransferase (Q4K5G0; by sequence model)
- Pseudomonas paraeruginosa (strain DSM 24068 / PA7) (Pseudomonas aeruginosa (strain PA7)): nadD, Probable nicotinate-nucleotide adenylyltransferase (A6V0A4; by sequence model)
- Pseudomonas putida (strain ATCC 47054 / DSM 6125 / CFBP 8728 / NCIMB 11950 / KT2440): nadD, Probable nicotinate-nucleotide adenylyltransferase (Q88DL5; by sequence model)
- Pseudomonas putida (strain GB-1): nadD, Probable nicotinate-nucleotide adenylyltransferase (B0KJY4; by sequence model)
- Pseudomonas putida (strain W619): nadD, Probable nicotinate-nucleotide adenylyltransferase (B1J134; by sequence model)
- Pseudomonas syringae pv. syringae (strain B728a): nadD, Probable nicotinate-nucleotide adenylyltransferase (Q4ZN74; by sequence model)
- Pseudomonas syringae pv. tomato (strain ATCC BAA-871 / DC3000): nadD, Probable nicotinate-nucleotide adenylyltransferase (Q87VV7; by sequence model)
- Pseudothermotoga lettingae (strain ATCC BAA-301 / DSM 14385 / NBRC 107922 / TMO) (Thermotoga lettingae): nadD, Probable nicotinate-nucleotide adenylyltransferase (A8F479; by sequence model)
- Psychromonas ingrahamii (strain DSM 17664 / CCUG 51855 / 37): nadD, Probable nicotinate-nucleotide adenylyltransferase (A1SU57; by sequence model)
- Rattus norvegicus (Rat): Nmnat2, Nicotinamide/nicotinic acid mononucleotide adenylyltransferase 2 (Q0HA29; physiological direction left-to-right and right-to-left; by similarity)
- Rhizobium etli (strain ATCC 51251 / DSM 11541 / JCM 21823 / NBRC 15573 / CFN 42): nadD, Probable nicotinate-nucleotide adenylyltransferase (Q2K2X3; by sequence model)
- Rhizobium etli (strain CIAT 652): nadD, Probable nicotinate-nucleotide adenylyltransferase (B3PRZ6; by sequence model)
- Rhizobium johnstonii (strain DSM 114642 / LMG 32736 / 3841) (Rhizobium leguminosarum bv. viciae): nadD, Probable nicotinate-nucleotide adenylyltransferase (Q1MA73; by sequence model)
- Rhizobium leguminosarum bv. trifolii (strain WSM2304): nadD, Probable nicotinate-nucleotide adenylyltransferase (B5ZUE6; by sequence model)
- Rhizobium meliloti (strain 1021) (Ensifer meliloti) (Sinorhizobium meliloti): nadD, Probable nicotinate-nucleotide adenylyltransferase (Q92LB1; by sequence model)
- Rhodopirellula baltica (strain DSM 10527 / NCIMB 13988 / SH1): nadD, Probable nicotinate-nucleotide adenylyltransferase (Q7UFN6; by sequence model)
- Roseiflexus castenholzii (strain DSM 13941 / HLO8): nadD, Probable nicotinate-nucleotide adenylyltransferase (A7NPC0; by sequence model)
- Roseiflexus sp. (strain RS-1): nadD, Probable nicotinate-nucleotide adenylyltransferase (A5UVE4; by sequence model)
- Roseobacter denitrificans (strain ATCC 33942 / OCh 114) (Erythrobacter sp. (strain OCh 114)) (Roseobacter denitrificans): nadD, Probable nicotinate-nucleotide adenylyltransferase (Q16AV3; by sequence model)
- Rubrobacter xylanophilus (strain DSM 9941 / JCM 11954 / NBRC 16129 / PRD-1): nadD, Probable nicotinate-nucleotide adenylyltransferase (Q1AVU4; by sequence model)
- Ruegeria pomeroyi (strain ATCC 700808 / DSM 15171 / DSS-3) (Silicibacter pomeroyi): nadD, Probable nicotinate-nucleotide adenylyltransferase (Q5LW93; by sequence model)
- Ruegeria sp. (strain TM1040) (Silicibacter sp.): nadD, Probable nicotinate-nucleotide adenylyltransferase (Q1GEC6; by sequence model)
- Saccharomyces cerevisiae (strain ATCC 204508 / S288c) (Baker's yeast): NMA2, Nicotinamide/nicotinic acid mononucleotide adenylyltransferase 2 (P53204; curator inference; PMID:11884393); NMA1, Nicotinamide/nicotinic acid mononucleotide adenylyltransferase 1 (Q06178; curator inference; PMID:11884393)
- Saccharophagus degradans (strain 2-40 / ATCC 43961 / DSM 17024): nadD, Probable nicotinate-nucleotide adenylyltransferase (Q21FD0; by sequence model)
- Saccharopolyspora erythraea (strain ATCC 11635 / DSM 40517 / JCM 4748 / NBRC 13426 / NCIMB 8594 / NRRL 2338): nadD, Probable nicotinate-nucleotide adenylyltransferase (A4F9M5; by sequence model)
- Salinibacter ruber (strain DSM 13855 / M31): nadD, Probable nicotinate-nucleotide adenylyltransferase (Q2S0V3; by sequence model)
- Salinispora arenicola (strain CNS-205): nadD, Probable nicotinate-nucleotide adenylyltransferase (A8M0Y6; by sequence model)
- Salinispora tropica (strain ATCC BAA-916 / DSM 44818 / JCM 13857 / NBRC 105044 / CNB-440): nadD, Probable nicotinate-nucleotide adenylyltransferase (A4XAF6; by sequence model)
- Salmonella arizonae (strain ATCC BAA-731 / CDC346-86 / RSK2980): nadD, Probable nicotinate-nucleotide adenylyltransferase (A9MKD1; by sequence model)
- Salmonella choleraesuis (strain SC-B67): nadD, Probable nicotinate-nucleotide adenylyltransferase (Q57RT0; by sequence model)
- Salmonella enteritidis PT4 (strain P125109): nadD, Probable nicotinate-nucleotide adenylyltransferase (B5QVP6; by sequence model)
- Salmonella gallinarum (strain 287/91 / NCTC 13346): nadD, Probable nicotinate-nucleotide adenylyltransferase (B5R7Z3; by sequence model)
- Salmonella paratyphi A (strain AKU_12601): nadD, Probable nicotinate-nucleotide adenylyltransferase (B5BCE9; by sequence model)
- Salmonella paratyphi A (strain ATCC 9150 / SARB42): nadD, Probable nicotinate-nucleotide adenylyltransferase (Q5PM85; by sequence model)
- Salmonella paratyphi B (strain ATCC BAA-1250 / SPB7): nadD, Probable nicotinate-nucleotide adenylyltransferase (A9MUK6; by sequence model)
- Salmonella typhi: nadD, Nicotinate-nucleotide adenylyltransferase (Q8Z8H7; by sequence model)
- Salmonella typhimurium (strain LT2 / SGSC1412 / ATCC 700720): nadD, Nicotinate-nucleotide adenylyltransferase (Q8ZQZ8; by sequence model)
- Schizosaccharomyces pombe (strain 972 / ATCC 24843) (Fission yeast): SPAC806.06c, Nicotinamide/nicotinic acid mononucleotide adenylyltransferase (Q9UT53; by similarity)
- Serratia proteamaculans (strain 568): nadD, Probable nicotinate-nucleotide adenylyltransferase (A8GB18; by sequence model)
- Shewanella amazonensis (strain ATCC BAA-1098 / SB2B): nadD, Probable nicotinate-nucleotide adenylyltransferase (A1S8T1; by sequence model)
- Shewanella baltica (strain OS155 / ATCC BAA-1091): nadD, Probable nicotinate-nucleotide adenylyltransferase (A3D7N9; by sequence model)
- Shewanella baltica (strain OS185): nadD, Probable nicotinate-nucleotide adenylyltransferase (A6WRK2; by sequence model)
- Shewanella baltica (strain OS195): nadD, Probable nicotinate-nucleotide adenylyltransferase (A9L004; by sequence model)
- Shewanella baltica (strain OS223): nadD, Probable nicotinate-nucleotide adenylyltransferase (B8E4X4; by sequence model)
- Shewanella denitrificans (strain OS217 / ATCC BAA-1090 / DSM 15013): nadD, Probable nicotinate-nucleotide adenylyltransferase (Q12R42; by sequence model)
- Shewanella frigidimarina (strain NCIMB 400): nadD, Probable nicotinate-nucleotide adenylyltransferase (Q087K5; by sequence model)
- Shewanella halifaxensis (strain HAW-EB4): nadD, Probable nicotinate-nucleotide adenylyltransferase (B0TR47; by sequence model)
- Shewanella oneidensis (strain ATCC 700550 / JCM 31522 / CIP 106686 / LMG 19005 / NCIMB 14063 / MR-1): nadD, Probable nicotinate-nucleotide adenylyltransferase (Q8CX46; by sequence model)
- Shewanella pealeana (strain ATCC 700345 / ANG-SQ1): nadD, Probable nicotinate-nucleotide adenylyltransferase (A8H7C5; by sequence model)
- Shewanella putrefaciens (strain CN-32 / ATCC BAA-453): nadD, Probable nicotinate-nucleotide adenylyltransferase (A4Y9F2; by sequence model)
- Shewanella sediminis (strain HAW-EB3): nadD, Probable nicotinate-nucleotide adenylyltransferase (A8FZ13; by sequence model)
- Shewanella sp. (strain ANA-3): nadD, Probable nicotinate-nucleotide adenylyltransferase (A0KTW4; by sequence model)
- Shewanella sp. (strain MR-4): nadD, Probable nicotinate-nucleotide adenylyltransferase (Q0HLJ3; by sequence model)
- Shewanella sp. (strain MR-7): nadD, Probable nicotinate-nucleotide adenylyltransferase (Q0HXU7; by sequence model)
- Shewanella sp. (strain W3-18-1): nadD, Probable nicotinate-nucleotide adenylyltransferase (A1RGU2; by sequence model)
- Shewanella woodyi (strain ATCC 51908 / MS32): nadD, Probable nicotinate-nucleotide adenylyltransferase (B1KDW3; by sequence model)
- Shigella boydii serotype 18 (strain CDC 3083-94 / BS512): nadD, Probable nicotinate-nucleotide adenylyltransferase (B2TU80; by sequence model)
- Shigella boydii serotype 4 (strain Sb227): nadD, Probable nicotinate-nucleotide adenylyltransferase (Q324Q5; by sequence model)
- Shigella dysenteriae serotype 1 (strain Sd197): nadD, Probable nicotinate-nucleotide adenylyltransferase (Q32IU2; by sequence model)
- Shigella flexneri: nadD, Nicotinate-nucleotide adenylyltransferase (P0A753)
- Shigella flexneri serotype 5b (strain 8401): nadD, Probable nicotinate-nucleotide adenylyltransferase (Q0T6P9; by sequence model)
- Shigella sonnei (strain Ss046): nadD, Probable nicotinate-nucleotide adenylyltransferase (Q3Z4F3; by sequence model)
- Shouchella clausii (strain KSM-K16) (Alkalihalobacillus clausii): nadD, Probable nicotinate-nucleotide adenylyltransferase (Q5WHI0; by sequence model)
- Sodalis glossinidius (strain morsitans): nadD, Probable nicotinate-nucleotide adenylyltransferase (Q2NUV0; by sequence model)
- Solibacter usitatus (strain Ellin6076): nadD, Probable nicotinate-nucleotide adenylyltransferase (Q01X27; by sequence model)
- Staphylococcus aureus (strain COL): nadD, Probable nicotinate-nucleotide adenylyltransferase (Q5HFG7; by sequence model)
- Staphylococcus aureus (strain JH1): nadD, Probable nicotinate-nucleotide adenylyltransferase (A6U266; by sequence model)
- Staphylococcus aureus (strain JH9): nadD, Probable nicotinate-nucleotide adenylyltransferase (A5ITC1; by sequence model)
- Staphylococcus aureus (strain MRSA252): nadD, Probable nicotinate-nucleotide adenylyltransferase (Q6GGA7; by sequence model)
- Staphylococcus aureus (strain MSSA476): nadD, Probable nicotinate-nucleotide adenylyltransferase (Q6G8X4; by sequence model)
- Staphylococcus aureus (strain MW2): nadD, Probable nicotinate-nucleotide adenylyltransferase (P65503; by sequence model)
- Staphylococcus aureus (strain Mu3 / ATCC 700698): nadD, Probable nicotinate-nucleotide adenylyltransferase (A7X2Z9; by sequence model)
- Staphylococcus aureus (strain Mu50 / ATCC 700699): nadD, Probable nicotinate-nucleotide adenylyltransferase (P65501; by sequence model)
- Staphylococcus aureus (strain N315): nadD, Probable nicotinate-nucleotide adenylyltransferase (P65502; by sequence model)
- Staphylococcus aureus (strain NCTC 8325 / PS 47): nadD, Probable nicotinate-nucleotide adenylyltransferase (Q2FXY3; by sequence model)
- Staphylococcus aureus (strain Newman): nadD, Probable nicotinate-nucleotide adenylyltransferase (A6QHD6; by sequence model)
- Staphylococcus aureus (strain USA300 / TCH1516): nadD, Probable nicotinate-nucleotide adenylyltransferase (A8Z4D3; by sequence model)
- Staphylococcus aureus (strain USA300): nadD, Probable nicotinate-nucleotide adenylyltransferase (Q2FGD0; by sequence model)
- Staphylococcus aureus (strain bovine RF122 / ET3-1): nadD, Probable nicotinate-nucleotide adenylyltransferase (Q2YT34; by sequence model)
- Staphylococcus epidermidis (strain ATCC 12228 / FDA PCI 1200): nadD, Probable nicotinate-nucleotide adenylyltransferase (Q8CSC1; by sequence model)
- Staphylococcus epidermidis (strain ATCC 35984 / DSM 28319 / BCRC 17069 / CCUG 31568 / BM 3577 / RP62A): nadD, Probable nicotinate-nucleotide adenylyltransferase (Q5HNV3; by sequence model)
- Staphylococcus haemolyticus (strain JCSC1435): nadD, Probable nicotinate-nucleotide adenylyltransferase (Q4L6U5; by sequence model)
- Staphylococcus saprophyticus subsp. saprophyticus (strain ATCC 15305 / DSM 20229 / NCIMB 8711 / NCTC 7292 / S-41): nadD, Probable nicotinate-nucleotide adenylyltransferase (Q49Y35; by sequence model)
- Stenotrophomonas maltophilia (strain K279a): nadD, Probable nicotinate-nucleotide adenylyltransferase (B2FPR4; by sequence model)
- Streptococcus mutans serotype c (strain ATCC 700610 / UA159): nadD, Probable nicotinate-nucleotide adenylyltransferase (Q8DSI6; by sequence model)
- Streptococcus pneumoniae (strain ATCC BAA-255 / R6): nadD, Probable nicotinate-nucleotide adenylyltransferase (P65505; by sequence model)
- Streptococcus pneumoniae serotype 4 (strain ATCC BAA-334 / TIGR4): nadD, Probable nicotinate-nucleotide adenylyltransferase (P65504; by sequence model)
- Streptococcus pyogenes serotype M1: nadD, Probable nicotinate-nucleotide adenylyltransferase (Q9A1F2; by sequence model)
- Streptococcus pyogenes serotype M18 (strain MGAS8232): nadD, Probable nicotinate-nucleotide adenylyltransferase (Q8P2L2; by sequence model)
- Streptococcus pyogenes serotype M3 (strain ATCC BAA-595 / MGAS315): nadD, Probable nicotinate-nucleotide adenylyltransferase (P0DC62; by sequence model)
- Streptococcus pyogenes serotype M3 (strain SSI-1): nadD, Probable nicotinate-nucleotide adenylyltransferase (P0DC63; by sequence model)
- Streptococcus pyogenes serotype M6 (strain ATCC BAA-946 / MGAS10394): nadD, Probable nicotinate-nucleotide adenylyltransferase (Q5XDT7; by sequence model)
- Streptomyces coelicolor (strain ATCC BAA-471 / A3(2) / M145): nadD, Probable nicotinate-nucleotide adenylyltransferase (Q9RDK7)
- Sulfurimonas denitrificans (strain ATCC 33889 / DSM 1251) (Thiomicrospira denitrificans (strain ATCC 33889 / DSM 1251)): nadD, Probable nicotinate-nucleotide adenylyltransferase (Q30PQ2; by sequence model)
- Sulfurovum sp. (strain NBC37-1): nadD, Probable nicotinate-nucleotide adenylyltransferase (A6QCD6; by sequence model)
- Symbiobacterium thermophilum (strain DSM 24528 / JCM 14929 / IAM 14863 / T): nadD, Probable nicotinate-nucleotide adenylyltransferase (Q67SC4; by sequence model)
- Synechococcus sp. (strain JA-2-3B'a(2-13)) (Cyanobacteria bacterium Yellowstone B-Prime): nadD, Probable nicotinate-nucleotide adenylyltransferase (Q2JNW7; by sequence model)
- Synechococcus sp. (strain JA-3-3Ab) (Cyanobacteria bacterium Yellowstone A-Prime): nadD, Probable nicotinate-nucleotide adenylyltransferase (Q2JWZ1; by sequence model)
- Synechocystis sp. (strain ATCC 27184 / PCC 6803 / Kazusa): nadD, Probable nicotinate-nucleotide adenylyltransferase (P73246)
- Syntrophotalea carbinolica (strain DSM 2380 / NBRC 103641 / GraBd1) (Pelobacter carbinolicus): nadD, Probable nicotinate-nucleotide adenylyltransferase (Q3A1E1; by sequence model)
- Syntrophus aciditrophicus (strain SB): nadD, Probable nicotinate-nucleotide adenylyltransferase (Q2LU86; by sequence model)
- Thermoanaerobacter pseudethanolicus (strain ATCC 33223 / 39E) (Clostridium thermohydrosulfuricum): nadD, Probable nicotinate-nucleotide adenylyltransferase (B0KAB6; by sequence model)
- Thermoanaerobacter sp. (strain X514): nadD, Probable nicotinate-nucleotide adenylyltransferase (B0K413; by sequence model)
- Thermomicrobium roseum (strain ATCC 27502 / DSM 5159 / P-2): nadD, Probable nicotinate-nucleotide adenylyltransferase (B9KYU7; by sequence model)
- Thermosipho melanesiensis (strain DSM 12029 / CIP 104789 / BI429): nadD, Probable nicotinate-nucleotide adenylyltransferase (A6LJZ1; by sequence model)
- Thermotoga maritima (strain ATCC 43589 / DSM 3109 / JCM 10099 / NBRC 100826 / MSB8): nadD, Probable nicotinate-nucleotide adenylyltransferase (Q9WXV2)
- Thermotoga petrophila (strain ATCC BAA-488 / DSM 13995 / JCM 10881 / RKU-1): nadD, Probable nicotinate-nucleotide adenylyltransferase (A5IKX3; by sequence model)
- Thermotoga sp. (strain RQ2): nadD, Probable nicotinate-nucleotide adenylyltransferase (B1LA54; by sequence model)
- Thermus thermophilus (strain ATCC 27634 / DSM 579 / HB8): nadD, Probable nicotinate-nucleotide adenylyltransferase (Q5SHF0; by sequence model)
- Thermus thermophilus (strain ATCC BAA-163 / DSM 7039 / HB27): nadD, Probable nicotinate-nucleotide adenylyltransferase (Q72HR5; by sequence model)
- Treponema pallidum (strain DSM 117211 / Nichols): nadD, Probable nicotinate-nucleotide adenylyltransferase (O83723)
- Treponema pallidum subsp. pallidum (strain SS14): nadD, Probable nicotinate-nucleotide adenylyltransferase (B2S3Y0; by sequence model)
- Trichlorobacter lovleyi (strain ATCC BAA-1151 / DSM 17278 / SZ) (Geobacter lovleyi): nadD, Probable nicotinate-nucleotide adenylyltransferase (B3E3R0; by sequence model)
- Trichormus variabilis (strain ATCC 29413 / PCC 7937) (Anabaena variabilis): nadD, Probable nicotinate-nucleotide adenylyltransferase (Q3MAP9; by sequence model)
- Tropheryma whipplei (strain TW08/27) (Whipple's bacillus): nadD, Probable nicotinate-nucleotide adenylyltransferase (Q83I10; by sequence model)
- Tropheryma whipplei (strain Twist) (Whipple's bacillus): nadD, Probable nicotinate-nucleotide adenylyltransferase (Q83G58; by sequence model)
- Ureaplasma parvum serovar 3 (strain ATCC 700970): nadD, Probable nicotinate-nucleotide adenylyltransferase/Ap4A hydrolase (Q9PQ21; by similarity)
- Vesicomyosocius okutanii subsp. Calyptogena okutanii (strain HA): nadD, Probable nicotinate-nucleotide adenylyltransferase (A5CX85; by sequence model)
- Wigglesworthia glossinidia brevipalpis: nadD, Probable nicotinate-nucleotide adenylyltransferase (Q8D330; by sequence model)
- Xenopus tropicalis (Western clawed frog) (Silurana tropicalis): nmnat2, Nicotinamide/nicotinic acid mononucleotide adenylyltransferase 2 (A4IH61; physiological direction left-to-right and right-to-left; by similarity)
- Xylella fastidiosa (strain 9a5c): nadD, Probable nicotinate-nucleotide adenylyltransferase (Q9PBG5)
- Xylella fastidiosa (strain M12): nadD, Probable nicotinate-nucleotide adenylyltransferase (B0U379; by sequence model)
- Xylella fastidiosa (strain M23): nadD, Probable nicotinate-nucleotide adenylyltransferase (B2I5T8; by sequence model)
- Xylella fastidiosa (strain Temecula1 / ATCC 700964): nadD, Probable nicotinate-nucleotide adenylyltransferase (Q87C62; by sequence model)
- Yersinia enterocolitica serotype O:8 / biotype 1B (strain NCTC 13174 / 8081): nadD, Probable nicotinate-nucleotide adenylyltransferase (A1JPW3; by sequence model)
- Yersinia pestis: nadD, Probable nicotinate-nucleotide adenylyltransferase (Q8ZDG1; by sequence model)
- Yersinia pestis (strain Pestoides F): nadD, Probable nicotinate-nucleotide adenylyltransferase (A4TP00; by sequence model)
- Yersinia pestis bv. Antiqua (strain Angola): nadD, Probable nicotinate-nucleotide adenylyltransferase (A9R6Z3; by sequence model)
- Yersinia pestis bv. Antiqua (strain Antiqua): nadD, Probable nicotinate-nucleotide adenylyltransferase (Q1C518; by sequence model)
- Yersinia pestis bv. Antiqua (strain Nepal516): nadD, Probable nicotinate-nucleotide adenylyltransferase (Q1CKQ7; by sequence model)
- Yersinia pseudotuberculosis serotype I (strain IP32953): nadD, Probable nicotinate-nucleotide adenylyltransferase (Q66DE6; by sequence model)
- Yersinia pseudotuberculosis serotype IB (strain PB1/+): nadD, Probable nicotinate-nucleotide adenylyltransferase (B2K883; by sequence model)
- Yersinia pseudotuberculosis serotype O:1b (strain IP 31758): nadD, Probable nicotinate-nucleotide adenylyltransferase (A7FKW3; by sequence model)
- Yersinia pseudotuberculosis serotype O:3 (strain YPIII): nadD, Probable nicotinate-nucleotide adenylyltransferase (B1JGA8; by sequence model)

Literature: PMID:10894752, PMID:13717628
